HIV-1 Nef: Negative effector of Fas and TNF-alpha
Source: NCI Pathway Interaction Database, through Pathway Commons. Organism: Homo sapiens.
Genes (32): APAF1, BAG4, BCL2, BID, BIRC3, CASP2, CASP3, CASP6, CASP7, CASP8, CASP9, CD247, CHUK, CRADD, CYCS, DAXX, FADD, FAS, FASLG, MAP2K7, MAP3K14, MAP3K5, MAPK8, NFKB1, NFKBIA, RELA, RIPK1, TNF, TNFRSF1A, TRADD, TRAF1, TRAF2
The pairs below are inferred automatically from reactions and complexes. Any citations are for those, not for the pair itself.

Network:
APAF1 changes the state of CASP3 [PMID 8700869, 9390557, 9922454, 10206961, 12011067, 15573119 and 1 more]; CASP6; CASP7 [PMID 9922454, 11701129, 11752425, 12824163, 16916640].
BID changes the state of CYCS [PMID 9873064, 10809769, 12376548].
BIRC3 changes the state of APAF1, CASP9 [PMID 10940292, 12097334]; CASP3 [PMID 9384571]; CASP7 [PMID 9230442]; MAP2K7 [PMID 8974401, 9215629, 9384583, 9564042, 9743501, 12887920]; MAP3K14 [PMID 8548810, 9020361, 10797013, 18997792, 18997794].
Each of CASP2, CRADD, RIPK1, TNFRSF1A, TRADD, TRAF1 changes the state of MAP2K7 [PMID 8974401, 9215629, 9384583, 9564042, 9743501, 12887920]; MAP3K14 [PMID 9020361].
CASP8 changes the state of BID [PMID 9727491, 9727492, 9873064, 11085743, 11114298, 12419244 and 8 more]; CASP3 [PMID 8700869, 9765224, 14673001, 15470142, 15936998, 16200196 and 6 more]; CASP6, CASP7; MAP2K7 [PMID 8974401, 9215629, 9384583, 9564042, 9743501, 12887920].
CASP9 changes the state of CASP3 [PMID 8700869, 9390557, 9922454, 10206961, 12011067, 15573119 and 4 more]; CASP6; CASP7 [PMID 9922454, 11701129, 11752425, 12824163, 16916640].
CYCS changes the state of APAF1 [PMID 10940292, 12097334]; CASP9 [PMID 9390557, 10940292, 12097334].
DAXX changes the state of BID [PMID 9727492]; CASP8 [PMID 9184224]; MAP2K7 [PMID 8974401, 9215629, 9384583, 9564042, 9743501, 12887920].
FADD changes the state of BID [PMID 9727491, 9727492, 19720122, 21362627, 23288922]; CASP8 [PMID 8681376, 9184224, 9311998, 9501089, 10783243, 10894160 and 24 more]; MAP2K7 [PMID 8974401, 9215629, 9384583, 9564042, 9743501, 12887920]; MAP3K14 [PMID 9020361].
FAS changes the state of BID [PMID 9727492, 15958570, 17056233, 19054763, 19633536]; CASP8 [PMID 8681376, 9184224, 9311998, 9501089, 10783243, 10894160 and 7 more]; MAP2K7 [PMID 8974401, 9215629, 9362518, 9384583, 9564042, 9743501 and 2 more].
FASLG changes the state of BID [PMID 9727492, 17574045, 31445927]; CASP8 [PMID 8681376, 9184224, 9311998, 9501089, 10783243, 10894160 and 5 more]; MAP2K7 [PMID 8974401, 9215629, 9362518, 9384583, 9564042, 9743501 and 2 more].
MAP2K7 changes the state of MAPK8 [PMID 7839144, 8137421, 8878481, 9162092, 9312068, 9362518 and 250 more].
MAP3K14 changes the state of CHUK [PMID 9244310, 9520446, 10195894, 11239468, 11520989, 12409308 and 35 more].
MAP3K5 changes the state of BID [PMID 9727492]; CASP8 [PMID 9184224]; MAP2K7 [PMID 8974401, 9215629, 9384583, 9564042, 9743501, 12887920 and 3 more]; MAP3K14 [PMID 9020361].
MAPK8 changes the state of BCL2 [PMID 9312139, 9563469, 9735392, 9738012, 10567572, 10669763 and 42 more].
TNF changes the state of MAP2K7 [PMID 7534305, 8974401, 9215629, 9374527, 9384583, 9564042 and 7 more]; MAP3K14 [PMID 8548810, 9020361, 10797013, 18997794].
TRAF2 changes the state of MAP2K7 [PMID 8974401, 9215629, 9384583, 9564042, 9743501, 12887920]; MAP3K14 [PMID 8548810, 9020361, 10797013, 18997792, 18997794].
CD247 controls expression of FASLG.
Each of NFKB1, NFKBIA, RELA controls expression of BIRC3 [PMID 9294162].
Found in complexes with one another: BIRC3, CASP2, CRADD, FADD, MAP3K5, RIPK1, TNF, TNFRSF1A, TRADD, TRAF1, TRAF2 [PMID 8612133, 8943045, 12796506, 14681455, 15073321, 16537970 and 5 more].
Found in complexes with one another: CASP8, DAXX, FADD, FAS, FASLG, MAP3K5 [PMID 9501089, 11717445, 14681455, 15383280, 15746428, 16200196 and 5 more].
Found in complexes with one another: BAG4, TNF, TNFRSF1A.
Found in complexes with one another: NFKB1, NFKBIA, RELA [PMID 9135156, 9556555, 9738011, 9751059, 11973130, 12620219 and 6 more].
Found in complexes with one another: APAF1, CASP9 [PMID 10692394, 11406413, 14681455, 14744432, 16200196, 17377525 and 2 more].